TNF: pathway-derived functional interactions
Reactome functional interaction network. Organism: Homo sapiens.

TNF acts on [activation, catalysis, inhibition, same complex, same reaction, shared input] CYLD.
TNF acts on [activation, catalysis, inhibition, same complex, shared input] TNFAIP3.
TNF acts on [activation, same complex, same reaction, shared input] MAP3K14, MAP3K5.
TNF acts on [activation, same complex, shared input] CASP2, OPTN, RACK1, SMPD3.
TNF acts on [activation, same reaction] HDAC3, NFKBIA.
TNF acts on [activation] BID, MAP2K3, MAP2K7, MAP4K2, MAP4K3, MAP4K4, MAP4K5, NRK, SMPD1, TNIK, TXN, VCAM1.
TNF acts on and is acted on by [activation, catalysis, same complex, same reaction, shared input] BIRC2, BIRC3, RIPK1, SPATA2, TRAF2.
TNF acts on and is acted on by [activation, expression control, same reaction] NFKB1, RELA.
TNF acts on and is acted on by [activation, expression control] TFAP2A.
TNF acts on and is acted on by [catalysis, same complex, same reaction, shared input] RBCK1, RNF31, SHARPIN, TNFRSF1A, TRADD.
TNF acts on and is inhibited (-) by [activation, inhibition] F2.
TNF inhibits (-) and is acted on by [activation, inhibition, same reaction] CREBBP, EP300.
TNF inhibits (-) and is acted on by [activation, inhibition] CCNC, CDK19, CDK8, EBF1, FAM120B, HELZ2, MED1, MED10, MED11, MED12, MED13, MED13L, MED14, MED15, MED16, MED17, MED18, MED19, MED20, MED21, MED22, MED23, MED24, MED25, MED26, MED27, MED28, MED29, MED30, MED31, MED4, MED6, MED7, MED8, MED9, NCOA1, NCOA2, NCOA3, PPARGC1A, RXRA, THRAP3.
TNF is acted on by [activation, catalysis] ADAM17.
TNF is acted on by [activation, inhibition] PPARG.
TNF is acted on by [activation, same complex, shared input] CLIP3, TRAF1.
TNF is acted on by [activation] CAV1, RFFL.
TNF is acted on by [catalysis, same complex, shared input] TAX1BP1.
TNF is acted on by [catalysis] ADRM1, PSMA1, PSMA2, PSMA3, PSMA4, PSMA5, PSMA6, PSMA7, PSMB1, PSMB2, PSMB3, PSMB4, PSMB5, PSMB6, PSMB7, PSMC1, PSMC2, PSMC3, PSMC4, PSMC5, PSMC6, PSMD1, PSMD11, PSMD12, PSMD13, PSMD14, PSMD2, PSMD3, PSMD6, PSMD7, PSMD8, SEM1, SPPL2A, SPPL2B.
TNF is acted on by [expression control, same reaction] ETS1.
TNF is acted on by [expression control] ATF1, ATF2, CEBPB, CEBPD, CREB1, EGR1, EGR4, ELK1, ETV4, JUN, POU2F1, SP1, SP3, SPI1, STAT3, STAT5A, STAT5B, STAT6.
TNF is functionally linked, without direction, to [activation, inhibition, same complex, same reaction, shared input] FADD.
TNF is functionally linked, without direction, to [activation, inhibition, same complex, shared input] CHUK, IKBKB, IKBKG.
TNF is functionally linked, without direction, to [activation, inhibition, same reaction] CASP8.
TNF is functionally linked, without direction, to [catalysis, inhibition, same complex, shared input] RPS27A, UBA52, UBB, UBC.
TNF is functionally linked, without direction, to [catalysis, inhibition, shared input] UBE2L3.
TNF is functionally linked, without direction, to [same complex, same reaction, shared input] CRADD, IKBKE, MADD, MIB2, NSMAF, STAT1, TBK1, TRAF3.
TNF is functionally linked, without direction, to [same complex, shared input] BAG4, MAP3K3, MAP3K7, PRKCI, PRKCZ, SMPD2, SQSTM1, TAB1, TAB2, TAB3, TNFRSF1B, UBE2D1.
TNF is functionally linked, without direction, to [same complex] PIDD1.
TNF is functionally linked, without direction, to [same reaction] BTRC, CASP6, CTSD, DAXX, FAS, FASLG, NCOR1, NCOR2, TGFB1, WNT1, WNT10B.